Organism: Homo sapiens

Steps (the source gives no order):

Step 1: Expression of HSP90B1 (Endoplasmin)
Inputs: HSP90B1 gene [nucleoplasm]
Outputs: HSP90B1 [endoplasmic reticulum lumen]
Activated by: ATF6(1-380) [nucleoplasm]
The Endoplasmin (HSP90B1) gene is transcribed to yield mRNA and the mRNA is translated to yield protein.
References, PMID: 2377606
Follows, from another pathway: ATF6 (ATF6-alpha) translocates from the cytosol to the nucleus

Step 2: Expression of Calreticulin
Inputs: CALR gene [nucleoplasm]
Outputs: CALR [endoplasmic reticulum lumen]
Activated by: ATF6(1-380) [nucleoplasm]
The Calreticulin gene is transcribed to yield mRNA and the mRNA is translated to yield protein.
References, PMID: 9837962
Follows, from another pathway: ATF6 (ATF6-alpha) translocates from the cytosol to the nucleus

Step 3: Expression of XBP1(S)
Inputs: XBP1 gene
Outputs: XBP1-2
Compartment: nucleoplasm
Activated by: ATF6(1-380) | NF-Y
The XBP1 gene is transcribed to yield mRNA, the mRNA is spliced to yield Xbp(s) mRNA, and the mRNA is translated to yield protein.
The N-terminal fragment of ATF6-alpha contains a bZIP domain and binds the sequence CCACG in ER Stress Response Elements (ERSEs). ATF6-alpha binds ERSEs together with the heterotrimeric transcription factor NF-Y, which binds the sequence CCAAT in the ERSEs, and together the two factors activate transcription of ER stress-responsive genes. Evidence from overexpression and knockdowns indicates that ATF6-alpha is a potent activator but its homolog ATF6-beta is not and ATF6-beta may actually reduce expression of ER stress proteins.
Where:
  NF-Y = complex of NFYC, NFYA, NFYB
References, PMID: 10958673
Follows, from another pathway: ATF6 (ATF6-alpha) translocates from the cytosol to the nucleus

Step 4: Expression of BIP (78 kDa Glucose-regulated protein, GRP78, HSPA5)
Inputs: HSPA5 gene [nucleoplasm]
Outputs: HSPA5 [endoplasmic reticulum membrane]
Activated by: ATF6(1-380) [nucleoplasm] | ATF4 [nucleoplasm] | NF-Y [nucleoplasm]
The BIP (HSPA5) gene is transcribed to yield mRNA and the mRNA is translated to yield protein.
References, PMID: 14973138
Follows, from another pathway: ATF6 (ATF6-alpha) translocates from the cytosol to the nucleus

Step 5: Expression of DDIT3 (CHOP, GADD153) in response to unfolded protein
Inputs: DDIT3 gene
Outputs: DDIT3
Compartment: nucleoplasm
Activated by: ATF6(1-380) | ATF4 | NF-Y
The DDIT3 (CHOP) gene is transcribed to yield mRNA and the mRNA is translated to yield protein (Bartlett et al. 1992, Carlson et al. 1993, Bruhat et al. 1997, Yoshida et al. 2000, Lee et al. 2008, Sikalidis et al. 2011). In response to amino acid starvation, transcription of DDIT3 s enhanced by ATF4 and phosphorylated ATF2 (Bruhat et al. 2000, Averous et al. 2004, Bruhat et al. 2007). In mouse, expression of Ddit3 is activated by DNA damage and by NF-Y and Atf4 in response to endoplasmic reticulum stress.
References, PMID: 10958673, 22802018
Follows, from another pathway: Translation of ATF4; ATF6 (ATF6-alpha) translocates from the cytosol to the nucleus

Members (10): ATF4, ATF6, CALR, DDIT3, HSP90B1, HSPA5, NFYA, NFYB, NFYC, XBP1

Name of the pathway: ATF6 (ATF6-alpha) activates chaperone genes
Reactome R-HSA-381183; GO: ATF6-mediated unfolded protein response (GO:0036500)

Parent pathway: ATF6 (ATF6-alpha) activates chaperones

The N-terminal fragment of ATF6-alpha contains a bZIP domain and binds the sequence CCACG in ER Stress Response Elements (ERSEs). ATF6-alpha binds ERSEs together with the heterotrimeric transcription factor NF-Y, which binds the sequence CCAAT in the ERSEs, and together the two factors activate transcription of ER stress-responsive genes. Evidence from overexpression and knockdowns indicates that ATF6-alpha is a potent activator but its homolog ATF6-beta is not and ATF6-beta may actually reduce expression of ER stress proteins.
References, PMID: 12014989, 10866666, 25821458, 10856300, 14973138, 10958673